caffeic acid
Rattus norvegicus, Comparative Toxicogenomics Database, MeSH C040048

Caffeic acid results in decreased activity of protein:
- Gstm1, Gstm2, Gstp1 (PMID 8340025)
- Ache, Nt5e (PMID 28465162)

Caffeic acid results in increased activity of protein:
- Mgst1 (PMID 16125204)

Interactions in context:
- caffeic acid inhibits the reaction [Caffeine results in decreased activity of ACHE protein] (PMID 28465162)
- Caffeine promotes the reaction [caffeic acid results in decreased activity of ACHE protein] (PMID 28465162)
- caffeic acid inhibits the reaction [Aluminum results in increased expression of ALOX5 mRNA] (PMID 27368151)
- caffeic acid inhibits the reaction [Aluminum results in increased expression of ALOX5 protein] (PMID 27368151)
- caffeic acid inhibits the reaction [Hydrogen Peroxide affects the localization of ALOX5 protein] (PMID 18951527)
- caffeic acid inhibits the reaction [[Oxygen deficiency co-treated with Glucose deficiency] affects the localization of ALOX5 protein] (PMID 18951527)
- caffeic acid inhibits the reaction [Aluminum results in increased expression of ALT protein] (PMID 27368151)
- caffeic acid inhibits the reaction [Valproic Acid results in increased expression of CASP3 protein] (PMID 29968957)
- caffeic acid inhibits the reaction [Cisplatin results in decreased activity of CAT protein] (PMID 21640567)
- caffeic acid inhibits the reaction [Nickel results in decreased activity of CAT protein] (PMID 18405891)
- caffeic acid inhibits the reaction [Malathion results in decreased expression of CRH mRNA] (PMID 25404496)
- caffeic acid inhibits the reaction [Isoproterenol results in increased activity of CTSB protein] (PMID 20391626)
- caffeic acid inhibits the reaction [Isoproterenol affects the activity of CTSD protein] (PMID 20391626)
- caffeic acid inhibits the reaction [CYP2E1 protein results in increased reduction of Tirapazamine] (PMID 7710944)
- caffeic acid inhibits the reaction [Isoproterenol affects the activity of GLB1 protein] (PMID 20391626)
- caffeic acid inhibits the reaction [tert-Butylhydroperoxide results in increased activity of GOT1 protein] (PMID 15212457)
- caffeic acid inhibits the reaction [tert-Butylhydroperoxide results in increased activity of GPT protein] (PMID 15212457)
- caffeic acid inhibits the reaction [Cisplatin results in decreased activity of GSR protein] (PMID 21640567)
- caffeic acid inhibits the reaction [Isoproterenol results in increased activity of GUSB protein] (PMID 20391626)
- caffeic acid inhibits the reaction [Cisplatin results in decreased activity of H6PD protein] (PMID 21640567)
- caffeic acid inhibits the reaction [Valproic Acid results in increased expression of HES1 mRNA] (PMID 29968957)
- caffeic acid inhibits the reaction [Valproic Acid results in increased expression of IFNG protein] (PMID 29968957)
- caffeic acid inhibits the reaction [Aluminum results in increased expression of IL1B protein] (PMID 27368151)
- caffeic acid inhibits the reaction [Aluminum results in increased expression of IL6 protein] (PMID 27368151)
- caffeic acid inhibits the reaction [Ethanol results in increased activity of MPO protein] (PMID 33301711)
- NG-Nitroarginine Methyl Ester inhibits the reaction [caffeic acid inhibits the reaction [Ethanol results in increased activity of MPO protein]] (PMID 33301711)
- caffeic acid inhibits the reaction [Valproic Acid results in increased expression of NOS2 protein] (PMID 29968957)
- caffeic acid inhibits the reaction [Valproic Acid results in increased expression of NOTCH1 mRNA] (PMID 29968957)
- caffeic acid inhibits the reaction [Caffeine results in decreased activity of NT5E protein] (PMID 28465162)
- Caffeine promotes the reaction [caffeic acid results in decreased activity of NT5E protein] (PMID 28465162)
- caffeic acid inhibits the reaction [Valproic Acid results in increased expression of RELA protein] (PMID 29968957)
- caffeic acid inhibits the reaction [Aluminum results in increased expression of TNF protein] (PMID 27368151)
- caffeic acid inhibits the reaction [Valproic Acid results in increased expression of TNF protein] (PMID 29968957)

Effects on cell and tissue processes:
- caffeic acid inhibits the reaction [Caffeine results in decreased ADP phosphatase activity], in Brain, Subcellular Fractions (PMID 28465162)
- caffeic acid inhibits the reaction [[Caffeine results in decreased ADP phosphatase activity] which results in decreased nucleobase-containing small molecule catabolic process], in Brain, Subcellular Fractions (PMID 28465162)
- caffeic acid results in decreased ADP phosphatase activity, in Brain, Subcellular Fractions (PMID 28465162)
- [caffeic acid results in decreased ADP phosphatase activity] which results in decreased nucleobase-containing small molecule catabolic process, in Brain, Subcellular Fractions (PMID 28465162)
- Caffeine promotes the reaction [caffeic acid results in decreased ADP phosphatase activity], in Brain, Subcellular Fractions (PMID 28465162)
- Caffeine promotes the reaction [[caffeic acid results in decreased ADP phosphatase activity] which results in decreased nucleobase-containing small molecule catabolic process], in Brain, Subcellular Fractions (PMID 28465162)
- caffeic acid inhibits the reaction [Lipopolysaccharides results in increased cell death], in Substantia Nigra, Neurons (PMID 18760329)
- caffeic acid inhibits the reaction [Caffeine results in decreased cellular biogenic amine catabolic process], in Brain, Subcellular Fractions (PMID 28465162)
- caffeic acid results in decreased cellular biogenic amine catabolic process, in Brain, Subcellular Fractions (PMID 28465162)
- Caffeine promotes the reaction [caffeic acid results in decreased cellular biogenic amine catabolic process], in Brain, Subcellular Fractions (PMID 28465162)
- caffeic acid inhibits the reaction [Valproic Acid results in decreased creatinine metabolic process], in Serum (PMID 29968957)
- caffeic acid inhibits the reaction [[Valproic Acid results in decreased creatinine metabolic process] which results in increased abundance of Creatinine], in Serum (PMID 29968957)
- caffeic acid inhibits the reaction [[Ethanol affects glutathione metabolic process] which results in decreased abundance of Glutathione], in Stomach (PMID 33301711)
- caffeic acid inhibits the reaction [Valproic Acid results in increased glutathione metabolic process], in Kidney (PMID 29968957)
- caffeic acid inhibits the reaction [[Valproic Acid results in increased glutathione metabolic process] which results in decreased abundance of Glutathione], in Kidney (PMID 29968957)
- NG-Nitroarginine Methyl Ester inhibits the reaction [caffeic acid inhibits the reaction [[Ethanol affects glutathione metabolic process] which results in decreased abundance of Glutathione]], in Stomach (PMID 33301711)
- caffeic acid inhibits the reaction [Aluminum results in increased leukotriene B4 biosynthetic process], in Liver (PMID 27368151)
- caffeic acid inhibits the reaction [Aluminum results in increased lipid catabolic process], in Liver (PMID 27368151)
- caffeic acid inhibits the reaction [[Ethanol affects lipid catabolic process] which results in increased abundance of Malondialdehyde], in Stomach (PMID 33301711)
- NG-Nitroarginine Methyl Ester inhibits the reaction [caffeic acid inhibits the reaction [[Ethanol affects lipid catabolic process] which results in increased abundance of Malondialdehyde]], in Stomach (PMID 33301711)
- caffeic acid inhibits the reaction [Valproic Acid results in increased lipid oxidation], in Kidney (PMID 29968957)
- caffeic acid inhibits the reaction [[Valproic Acid results in increased lipid oxidation] which results in increased abundance of Malondialdehyde], in Kidney (PMID 29968957)
- caffeic acid inhibits the reaction [Amitrole promotes the reaction [Glyoxal results in increased positive regulation of cell death]], in Hepatocytes, Cells, Cultured (PMID 25446858)
- caffeic acid inhibits the reaction [Amitrole promotes the reaction [Pyruvaldehyde results in increased positive regulation of cell death]], in Hepatocytes, Cells, Cultured (PMID 25446858)
- caffeic acid inhibits the reaction [Disulfiram promotes the reaction [Glyoxal results in increased positive regulation of cell death]], in Hepatocytes, Cells, Cultured (PMID 25446858)
- caffeic acid inhibits the reaction [Glutathione deficiency promotes the reaction [Glyoxal results in increased positive regulation of cell death]], in Hepatocytes, Cells, Cultured (PMID 25446858)
- caffeic acid inhibits the reaction [Glutathione deficiency promotes the reaction [Pyruvaldehyde results in increased positive regulation of cell death]], in Hepatocytes, Cells, Cultured (PMID 25446858)
- caffeic acid inhibits the reaction [Glyoxal results in increased positive regulation of cell death], in Hepatocytes, Cells, Cultured (PMID 25446858)
- caffeic acid inhibits the reaction [Hydrogen Peroxide promotes the reaction [Glyoxal results in increased positive regulation of cell death]], in Hepatocytes, Cells, Cultured (PMID 25446858)
- caffeic acid inhibits the reaction [Hydrogen Peroxide promotes the reaction [Pyruvaldehyde results in increased positive regulation of cell death]], in Hepatocytes, Cells, Cultured (PMID 25446858)
- caffeic acid inhibits the reaction [Pyruvaldehyde results in increased positive regulation of cell death], in Hepatocytes, Cells, Cultured (PMID 25446858)
- caffeic acid inhibits the reaction [Amitrole promotes the reaction [Glyoxal results in decreased positive regulation of mitochondrial membrane potential]], in Hepatocytes, Cells, Cultured (PMID 25446858)
- caffeic acid inhibits the reaction [Amitrole promotes the reaction [Pyruvaldehyde results in decreased positive regulation of mitochondrial membrane potential]], in Hepatocytes, Cells, Cultured (PMID 25446858)
- caffeic acid inhibits the reaction [Disulfiram promotes the reaction [Glyoxal results in decreased positive regulation of mitochondrial membrane potential]], in Hepatocytes, Cells, Cultured (PMID 25446858)
- caffeic acid inhibits the reaction [Glutathione deficiency promotes the reaction [Glyoxal results in decreased positive regulation of mitochondrial membrane potential]], in Hepatocytes, Cells, Cultured (PMID 25446858)
- caffeic acid inhibits the reaction [Glutathione deficiency promotes the reaction [Pyruvaldehyde results in decreased positive regulation of mitochondrial membrane potential]], in Hepatocytes, Cells, Cultured (PMID 25446858)
- caffeic acid inhibits the reaction [Glyoxal results in decreased positive regulation of mitochondrial membrane potential], in Hepatocytes, Cells, Cultured (PMID 25446858)
- caffeic acid inhibits the reaction [Hydrogen Peroxide promotes the reaction [Glyoxal results in decreased positive regulation of mitochondrial membrane potential]], in Hepatocytes, Cells, Cultured (PMID 25446858)
- caffeic acid inhibits the reaction [Hydrogen Peroxide promotes the reaction [Pyruvaldehyde results in decreased positive regulation of mitochondrial membrane potential]], in Hepatocytes, Cells, Cultured (PMID 25446858)
- caffeic acid inhibits the reaction [Pyruvaldehyde results in decreased positive regulation of mitochondrial membrane potential], in Hepatocytes, Cells, Cultured (PMID 25446858)
- caffeic acid inhibits the reaction [Caffeine results in increased positive regulation of P-type sodium:potassium-exchanging transporter activity], in Brain, Subcellular Fractions (PMID 28465162)
- caffeic acid results in increased positive regulation of P-type sodium:potassium-exchanging transporter activity, in Brain, Subcellular Fractions (PMID 28465162)
- Caffeine promotes the reaction [caffeic acid results in increased positive regulation of P-type sodium:potassium-exchanging transporter activity], in Brain, Subcellular Fractions (PMID 28465162)
- caffeic acid inhibits the reaction [Amitrole promotes the reaction [Glyoxal results in increased positive regulation of reactive oxygen species biosynthetic process]], in Hepatocytes, Cells, Cultured (PMID 25446858)
- caffeic acid inhibits the reaction [Amitrole promotes the reaction [Pyruvaldehyde results in increased positive regulation of reactive oxygen species biosynthetic process]], in Hepatocytes, Cells, Cultured (PMID 25446858)
- caffeic acid inhibits the reaction [Disulfiram promotes the reaction [Glyoxal results in increased positive regulation of reactive oxygen species biosynthetic process]], in Hepatocytes, Cells, Cultured (PMID 25446858)
- caffeic acid inhibits the reaction [Glutathione deficiency promotes the reaction [Glyoxal results in increased positive regulation of reactive oxygen species biosynthetic process]], in Hepatocytes, Cells, Cultured (PMID 25446858)
- caffeic acid inhibits the reaction [Glutathione deficiency promotes the reaction [Pyruvaldehyde results in increased positive regulation of reactive oxygen species biosynthetic process]], in Hepatocytes, Cells, Cultured (PMID 25446858)
- caffeic acid inhibits the reaction [Glyoxal results in increased positive regulation of reactive oxygen species biosynthetic process], in Hepatocytes, Cells, Cultured (PMID 25446858)
- caffeic acid inhibits the reaction [Hydrogen Peroxide promotes the reaction [Glyoxal results in increased positive regulation of reactive oxygen species biosynthetic process]], in Hepatocytes, Cells, Cultured (PMID 25446858)
- caffeic acid inhibits the reaction [Hydrogen Peroxide promotes the reaction [Pyruvaldehyde results in increased positive regulation of reactive oxygen species biosynthetic process]], in Hepatocytes, Cells, Cultured (PMID 25446858)
- caffeic acid inhibits the reaction [Pyruvaldehyde results in increased positive regulation of reactive oxygen species biosynthetic process], in Hepatocytes, Cells, Cultured (PMID 25446858)
- [Caffeine co-treated with caffeic acid] results in increased sequestering of copper ion, in Brain, Subcellular Fractions (PMID 28465162)
- [Caffeine co-treated with caffeic acid] results in increased sequestering of iron ion, in Brain, Subcellular Fractions (PMID 28465162)
- caffeic acid affects the reaction [[barium chloride results in increased abundance of Barium] which results in increased smooth muscle contraction], in Aorta (PMID 32991861)
- caffeic acid affects the reaction [[barium chloride results in increased abundance of Barium] which results in increased smooth muscle contraction], in Uterus (PMID 32991861)
- caffeic acid affects the reaction [[barium chloride results in increased abundance of Barium] which results in increased smooth muscle contraction], in Ileum (PMID 32991861)
- caffeic acid inhibits the reaction [Acetylcholine results in increased smooth muscle contraction], in Ileum (PMID 32991861)
- caffeic acid inhibits the reaction [Acetylcholine results in increased smooth muscle contraction], in Uterus (PMID 32991861)
- caffeic acid inhibits the reaction [Carbachol results in increased smooth muscle contraction], in Ileum (PMID 32991861)
- caffeic acid inhibits the reaction [Oxytocin results in increased smooth muscle contraction], in Myometrium (PMID 32991861)
- caffeic acid inhibits the reaction [Phenylephrine results in increased smooth muscle contraction], in Aorta (PMID 32991861)
- caffeic acid inhibits the reaction [Potassium Chloride results in increased smooth muscle contraction], in Myometrium (PMID 32991861)
- caffeic acid inhibits the reaction [Potassium Chloride results in increased smooth muscle contraction], in Ileum (PMID 32991861)
- caffeic acid inhibits the reaction [Potassium Chloride results in increased smooth muscle contraction], in Aorta (PMID 32991861)
- caffeic acid inhibits the reaction [Serotonin results in increased smooth muscle contraction], in Aorta (PMID 32991861)
- caffeic acid inhibits the reaction [Serotonin results in increased smooth muscle contraction], in Uterus (PMID 32991861)
- caffeic acid inhibits the reaction [Aluminum results in decreased superoxide dismutase activity], in Liver (PMID 27368151)
- caffeic acid inhibits the reaction [Valproic Acid results in decreased urate metabolic process], in Serum (PMID 29968957)
- caffeic acid inhibits the reaction [[Valproic Acid results in decreased urate metabolic process] which results in increased abundance of Urea], in Serum (PMID 29968957)
